Caption: Metabolic effect of S1P in adipocyte. (A) S1P inhibits adipogenesis by affecting the expression of transcriptional factor PPARγ (); (B) S1P reduces the anti-inflammatory response (IL-10) and adiponectin synthesis which is accompanied by (E) an increased proinflammatory cytokine levels (IL-6, TNFα) lead to the activation of PP2A leaving Akt dephosphorylated and inactive (); (C) In cAMP/PKA dependent pathway S1P stimulates lipolysis and inhibits insulin-mediated leptin synthesis (); (D) S1P intensifies TLR4 activation cause impaired insulin signalling via IKK- NF-κB axis (); (F) S1P stimulates secretion of chemokine MCP-1 leads to increased macrophage migration (); (+) activation, (-) inhibition, TNFα -tumor necrosis factor, IL-6, interleukin 6; IL-10, interleukin 10; Act, protein kinase 3; TLR4, Toll like receptor 4; IKK, inhibitor kappa kinase; NF-κB, nuclear factor κB; PKA, protein kinase A; PPARγ, peroxisome proliferator-activated receptor gamma; MCP-1, monocyte chemoattractant protein-1.
Paper: Ceramides and Sphingosino-1-Phosphate in Obesity. Ilona Juchnicka, et al. Front Endocrinol (Lausanne). 2021;12:635995. PMC8158155, F2
Pathway figure: Ceramides and Sphingosino-1-Phosphate in Obesity
